Organism: Homo sapiens

Receptors in cell-cell communication lists:
1. ITGA1 (Integrin alpha-1): listed by CellTalkDB, LRdb, NicheNet v2, OmniPath ligrecextra, Ramilowski 2015, iTALK; putative; stimulation; PMID 32196115
2. ITGA10+ITGB1: listed by CellChatDB (via LIANA), CellChatDB v2, CellPhoneDB (via LIANA), ICELLNET (via LIANA), LIANA consensus, OmniPath ligrecextra; COLLAGEN signalling; ecm-receptor; KEGG: hsa04512; PMID 15147720, 21421911, 16988024, 26857815
3. ITGA11+ITGB1: listed by CellChatDB (via LIANA), CellChatDB v2, CellPhoneDB (via LIANA), ICELLNET (via LIANA), LIANA consensus, OmniPath ligrecextra; COLLAGEN signalling; ecm-receptor; KEGG: hsa04512; PMID 15147720, 21421911, 16988024, 26857815
4. ITGA2 (Integrin alpha-2): listed by CellTalkDB, LRdb, NicheNet v2, OmniPath ligrecextra, Ramilowski 2015, iTALK; putative; stimulation; PMID 32196115
5. ITGA2+ITGB1: listed by CellChatDB (via LIANA), CellChatDB v2, CellPhoneDB (via LIANA), ICELLNET (via LIANA), LIANA consensus, OmniPath ligrecextra; COLLAGEN signalling; ecm-receptor; KEGG: hsa04512; PMID 15147720, 21421911, 16988024, 26857815
6. ITGB1 (Integrin beta-1): listed by CellTalkDB, LRdb, NicheNet v2, OmniPath ligrecextra, Ramilowski 2015, iTALK; putative; stimulation; PMID 32196115
7. ITGA1+ITGB1: listed by CellChatDB (via LIANA), CellChatDB v2, CellPhoneDB (via LIANA), ICELLNET (via LIANA), LIANA consensus; COLLAGEN signalling; ecm-receptor; KEGG: hsa04512
8. CD44 (CD44 antigen): listed by CellChatDB (via LIANA), CellChatDB v2, LIANA consensus, OmniPath ligrecextra; COLLAGEN signalling; ecm-receptor; KEGG: hsa04512; stimulation
9. GP6 (Platelet glycoprotein VI): listed by CellChatDB (via LIANA), CellChatDB v2, LIANA consensus, OmniPath ligrecextra; COLLAGEN signalling; ecm-receptor; KEGG: hsa04512; stimulation
10. ITGA3+ITGB1: listed by CellChatDB (via LIANA), CellChatDB v2, LIANA consensus, OmniPath ligrecextra; COLLAGEN signalling; ecm-receptor; KEGG: hsa04512
11. ITGA9+ITGB1: listed by CellChatDB (via LIANA), CellChatDB v2, LIANA consensus, OmniPath ligrecextra; COLLAGEN signalling; ecm-receptor; KEGG: hsa04512
12. ITGAV+ITGB8: listed by CellChatDB (via LIANA), CellChatDB v2, LIANA consensus, OmniPath ligrecextra; COLLAGEN signalling; ecm-receptor; KEGG: hsa04512
13. SDC1 (Syndecan-1): listed by CellChatDB (via LIANA), CellChatDB v2, LIANA consensus, OmniPath ligrecextra; COLLAGEN signalling; ecm-receptor; KEGG: hsa04512; stimulation
14. SDC4 (Syndecan-4): listed by CellChatDB (via LIANA), CellChatDB v2, OmniPath ligrecextra; COLLAGEN signalling; ecm-receptor; KEGG: hsa04512; stimulation
15. ITGB1+ITGA1: listed by CellPhoneDB v5, ICELLNET v2; Adhesion by Collagen/Integrin; adhesion-adhesion; ECM interaction: COL; PMID 15147720, 26857815, 16988024, 21421911
16. ITGB1+ITGA10: listed by CellPhoneDB v5, ICELLNET v2; Adhesion by Collagen/Integrin; adhesion-adhesion; ECM interaction: COL; PMID 15147720, 26857815, 16988024, 21421911
17. ITGB1+ITGA11: listed by CellPhoneDB v5, ICELLNET v2; Adhesion by Collagen/Integrin; adhesion-adhesion; ECM interaction: COL; PMID 15147720, 26857815, 16988024, 21421911
18. ITGB1+ITGA2: listed by CellPhoneDB v5, ICELLNET v2; Adhesion by Collagen/Integrin; adhesion-adhesion; ECM interaction: COL; PMID 15147720, 26857815, 16988024, 21421911
19. DDR1 (Epithelial discoidin domain-containing receptor 1): listed by ICELLNET v2; ECM interaction: COL; PMID 16626936, 9659900
20. ITGA10 (Integrin alpha-10): listed by NicheNet v2
21. ITGA11 (Integrin alpha-11): listed by NicheNet v2

Ligand: COL6A3
Protein name: Collagen alpha-3(VI) chain